Caption: Proposed signaling pathway for SesA. Blue light irradiation photoconverts the Pb form of SesA into the Pg form, which catalyzes the formation of c-di-GMP from two GTP molecules via its diguanylate cyclase activity. When Tll007 binds c-di-GMP at its PilZ domain, it then acts as a cellulose synthase. Extracellular cellulose accumulation results in cell aggregation.
Paper: Cyanobacteriochrome SesA Is a Diguanylate Cyclase That Induces Cell Aggregation in Thermosynechococcus. Gen Enomoto, et al. J Biol Chem. 2014 Sep 5;289(36):24801-24809. PMC4155649, F8
Pathway figure: Proposed signaling pathway for SesA
